Organism: Homo sapiens
Source: Lambert2018, binding domain

Members (5):
1. MTERF1, MTERF2, MTERF3, MTERF4, NEB

Category: mTERF